KCTD7
Organism: Homo sapiens
Identifier: Q96MP8
Protein name: BTB/POZ domain-containing protein KCTD7

Regulation collected from pathway and interaction resources:
- Binding partners, no direction known: CUL3 [BioGRID, HuRI, IntAct; PMID 22748208, 30295347, 32296183, 38225382]

Intercellular roles and location: intracellular, plasma membrane